DES: pathway-derived functional interactions
Reactome functional interaction network. Organism: Homo sapiens.

- DES is acted on by [activation] AURKB.
- DES is acted on by [catalysis, same complex, shared input] MYH3, MYH6, MYH8, MYL1, MYL2, MYL3, MYL4.
- DES is functionally linked, without direction, to [same complex] ACTN2, ACTN3, DMD, MYBPC1, MYBPC2, MYBPC3, NEB, TCAP, TMOD1, TNNC1, TNNC2, TNNI1, TNNI2, TNNI3, TNNT1, TNNT2, TNNT3, TPM1, TPM2, TPM3, TPM4, TTN, VIM.